methyleugenol-2',3'-epoxide
Homo sapiens, Comparative Toxicogenomics Database, MeSH C000614724

Methyleugenol-2',3'-epoxide results in increased phosphorylation of protein:
- ATM, ATR, CHEK1, TP53 (PMID 28818686)

Methyleugenol-2',3'-epoxide results in increased activity of protein:
- CASP3 (PMID 28818686)

Methyleugenol-2',3'-epoxide results in increased expression of protein:
- H2AX (PMID 26542539)

Methyleugenol-2',3'-epoxide results in increased cleavage of protein:
- PARP1 (PMID 28818686)

Effects on cell and tissue processes:
- methyleugenol-2',3'-epoxide results in increased cellular response to DNA damage stimulus, in HT29 Cells (PMID 26542539)
- methyleugenol-2',3'-epoxide results in increased micronucleus organization, in HT29 Cells (PMID 26542539)
- methyleugenol-2',3'-epoxide results in increased negative regulation of mitotic cell cycle, in HT29 Cells (PMID 28818686)
